Organism: Saccharomyces cerevisiae (strain ATCC 204508 / S288c) (Baker's yeast)

Member: Alpha-ketoglutarate-dependent sulfonate dioxygenase, gene JLP1 (YLL057C), UniProt Q12358, EC 1.14.11.-
  Cofactors: Fe(2+)
  Function: Acts as an alpha-ketoglutarate-dependent dioxygenase active on sulfonates. Although taurine is a poor substrate, a variety of other sulfonates are utilized, with the best natural substrates being isethionate and taurocholate.

Pathway: alkanesulfonate degradation (organosulfur degradation) in Saccharomyces cerevisiae (strain ATCC 204508 / S288c) (Baker's yeast).
